Reaction: a proteinogenic amino acid (MNXM1075) + 2-Oxo-8-methylthiooctanoic acid (MNXM3821) = 2-Oxo-carboxylates (MNXM481104) + L-tetrahomomethionine (MNXM730745)
Not balanced or not checked.
Compounds:
- a proteinogenic amino acid (MNXM1075; metacycM:Amino-Acids-20), C2H4NO2*, charge 0, SMILES [*][C@H]([NH3+])C(=O)[O-]
- 2-Oxo-8-methylthiooctanoic acid (MNXM3821; chebi:80971), C9H16O3S, charge 0, SMILES CSCCCCCCC(=O)C(=O)O
- 2-Oxo-carboxylates (MNXM481104; seedM:cpd21904), C2O3*, charge -1, SMILES [*]C(=O)C(=O)[O-]
- L-tetrahomomethionine (MNXM730745; chebi:134634), C9H19NO2S, charge 0, SMILES CSCCCCCC[C@H]([NH3+])C(=O)[O-]

The same reaction in each source database:
- ModelSEED: 8-Methylthio-2-octanoic acid + Amino-Acids-20 = Tetrahomomethionine + 2-Oxo-carboxylates

Names: RXNQT-4347.c
EC numbers: 2.6.1.-
Source identifiers: ModelSEED rxn27071
MetaNetX MNXR177967
